Curated chemical-gene interactions, Comparative Toxicogenomics Database (part 12 of 12)
Organism: Homo sapiens

- [the compound co-treated with cylindrospermopsin] results in increased cellular response to DNA damage stimulus, in Hep G2 Cells (PMID 32244372)
- [[the compound co-treated with cylindrospermopsin] results in increased cellular response to DNA damage stimulus] which results in increased expression of H2AX protein, in Hep G2 Cells (PMID 32244372)
- the compound affects cellular response to insulin stimulus, in Adipocytes (PMID 34186270)
- the compound results in increased chromatin remodeling, in Placenta, Trophoblasts, Cell Line (PMID 33916708)
- [the compound results in decreased corticotropin-releasing hormone secretion] which results in decreased secretion of CRH protein, in Serum (PMID 30940137)
- the compound results in increased cysteine-type peptidase activity, in Induced Pluripotent Stem Cells, Hepatocytes (PMID 33312107)
- the compound affects DNA methylation on cytosine within a CG sequence, in MCF-7 Cells (PMID 31601247)
- Fulvestrant affects the reaction [the compound affects DNA methylation on cytosine within a CG sequence], in MCF-7 Cells (PMID 31601247)
- the compound affects embryo implantation, in Endometrium (PMID 34831106)
- [the compound affects regulation of DNA methylation] which affects epigenetic regulation of gene expression, in Leukocytes, Mononuclear (PMID 38338858)
- the compound results in decreased estradiol secretion, in Granulosa Cells (PMID 32155818)
- the compound results in increased estradiol secretion, in MCF-7 Cells (PMID 30817981)
- the compound results in increased estradiol secretion, in Mammary Glands, Human, Cell Line, Tumor (PMID 30817981)
- the compound results in increased estradiol secretion, in Mammary Glands, Human, Fibroblasts, Cell Line (PMID 30817981)
- the compound affects estrogen metabolic process, in Adrenal Cortex, Cell Line, Tumor (PMID 33753083)
- [the compound affects estrogen metabolic process] which results in increased abundance of Estradiol, in Adrenal Cortex, Cell Line, Tumor (PMID 33753083)
- the compound affects fat cell differentiation, in Adipocytes (PMID 34186270)
- the compound affects formate biosynthetic process, in Hep G2 Cells (PMID 31121516)
- [the compound affects formate biosynthetic process] which results in decreased secretion of formic acid, in Hep G2 Cells (PMID 31121516)
- [the compound affects mitotic cell cycle process] which results in increased G0 to G1 transition, in Neurons, Cell Line, Tumor, Spheroids, Cellular (PMID 38211720)
- the compound results in increased G1/S transition of mitotic cell cycle, in MCF-7 Cells (PMID 30684532)
- [the compound affects mitotic cell cycle process] which results in increased G2/M transition of mitotic cell cycle, in MCF-7 Cells (PMID 31601247)
- the compound results in increased glucose import across plasma membrane, in Hep G2 Cells (PMID 25111128)
- the compound affects glutamate biosynthetic process, in Hep G2 Cells (PMID 31121516)
- the compound affects glutathione metabolic process, in Breast, Cell Line, Tumor (PMID 39736419)
- [the compound affects glutathione metabolic process] which results in decreased abundance of Glutathione, in Breast, Cell Line, Tumor (PMID 39736419)
- [the compound affects glutathione metabolic process] which results in increased abundance of Glutathione, in Prostate, Cell Line (PMID 31875995)
- the compound affects glycine biosynthetic process, in Hep G2 Cells (PMID 31121516)
- the compound affects glycolytic process, in Urinary Bladder, Cell Line, Tumor (PMID 36011004)
- [the compound co-treated with KDM2A protein] results in decreased histone H3-K36 dimethylation, in MCF-7 Cells (PMID 37315367)
- [[the compound co-treated with KDM2A protein] results in decreased histone H3-K36 dimethylation] which results in decreased methylation of TET2 promoter, in MCF-7 Cells (PMID 37315367)
- the compound results in decreased histone H3-K36 dimethylation, in MCF-7 Cells (PMID 37315367)
- [the compound co-treated with KDM2A protein] results in decreased histone H3-K36 methylation, in MCF-7 Cells (PMID 37315367)
- the compound results in decreased histone H3-K36 methylation, in MCF-7 Cells (PMID 37315367)
- the compound results in increased intrinsic apoptotic signaling pathway in response to endoplasmic reticulum stress, in Stromal Cells (PMID 35940389)
- the compound results in increased lipid biosynthetic process, in Thigh, Adult Stem Cells, Cells, Cultured (PMID 27003841)
- the compound results in increased lipid biosynthetic process, in Abdomen, Adult Stem Cells, Cells, Cultured (PMID 27003841)
- the compound results in increased lipid biosynthetic process, in Embryo, Mammalian, Mesoderm, Stem Cells, Cells, Cultured (PMID 27815650)
- Fulvestrant inhibits the reaction [the compound results in increased lipid biosynthetic process], in Thigh, Adult Stem Cells, Cells, Cultured (PMID 27003841)
- Fulvestrant inhibits the reaction [the compound results in increased lipid biosynthetic process], in Abdomen, Adult Stem Cells, Cells, Cultured (PMID 27003841)
- [bisphenol A co-treated with bisphenol F co-treated with the compound] results in increased lipid droplet formation, in Adipocytes, Cells, Cultured (PMID 35736896)
- the compound promotes the reaction [[Dexamethasone co-treated with 1-Methyl-3-isobutylxanthine co-treated with INS protein] results in increased lipid droplet formation], in Adipose Tissue, Stem Cells, Cells, Cultured, Intracellular Space (PMID 33865937)
- the compound results in increased lipid droplet formation, in Adipocytes, Cells, Cultured (PMID 35736896)
- Fulvestrant inhibits the reaction [[bisphenol A co-treated with bisphenol F co-treated with the compound] results in increased lipid droplet formation], in Adipocytes, Cells, Cultured (PMID 35736896)
- the compound affects L-phenylalanine biosynthetic process, in Hep G2 Cells (PMID 31121516)
- the compound affects MAPK cascade, in Hepatocytes (PMID 24793377)
- the compound affects MAPK cascade, in Cells, Cultured (PMID 24793377)
- [the compound affects regulation of mitochondrial membrane potential] which results in increased membrane depolarization, in Granulosa Cells, Cells, Cultured, Mitochondria (PMID 39929295)
- the compound results in increased microtubule anchoring at centrosome, in Prostate, Cell Line, Tumor (PMID 27998958)
- [the compound affects regulation of mitochondrial membrane potential] which results in decreased mitochondrial depolarization, in Human Umbilical Vein Endothelial Cells, Mitochondria (PMID 39793866)
- the compound results in decreased mitochondrial depolarization, in Human Umbilical Vein Endothelial Cells, Mitochondria (PMID 39793866)
- the compound affects mitotic cell cycle process, in MCF-7 Cells (PMID 31601247)
- the compound affects mitotic cell cycle process, in Neurons, Cell Line, Tumor, Spheroids, Cellular (PMID 38211720)
- [the compound affects mitotic cell cycle process] which results in decreased mitotic S phase, in Neurons, Cell Line, Tumor, Spheroids, Cellular (PMID 38211720)
- [the compound affects mitotic cell cycle process] which results in increased mitotic S phase, in MCF-7 Cells (PMID 31601247)
- 1,3-bis(4-hydroxyphenyl)-4-methyl-5-(4-(2-piperidinylethoxy)phenol)-1H-pyrazole inhibits the reaction [the compound results in increased mitotic S phase], in MCF-7 Cells (PMID 30684532)
- the compound results in increased mitotic S phase, in MCF-7 Cells (PMID 30684532)
- Fulvestrant inhibits the reaction [the compound results in increased mitotic S phase], in MCF-7 Cells (PMID 30684532)
- palbociclib inhibits the reaction [the compound results in increased mitotic S phase], in MCF-7 Cells (PMID 30684532)
- the compound results in increased negative regulation of aldosterone secretion, in Adrenal Glands, Adrenal Cortex, Cell Line, Tumor (PMID 38966215)
- the compound results in increased negative regulation of androgen secretion, in Adrenal Glands, Adrenal Cortex, Cell Line, Tumor (PMID 38966215)
- the compound results in increased negative regulation of apoptotic process, in Prostate, Cell Line, Tumor (PMID 38657712)
- the compound results in increased negative regulation of cell cycle, in Ovary, Epithelial Cells, Cell Line (PMID 38301581)
- the compound results in increased negative regulation of cell cycle phase transition, in Ovary, Granulosa Cells, Cell Line, Transformed (PMID 37717640)
- the compound promotes the reaction [TET2 protein results in increased negative regulation of cell population proliferation], in MCF-7 Cells (PMID 32105160)
- the compound results in increased negative regulation of cell population proliferation, in Hep G2 Cells (PMID 32763284)
- the compound results in increased negative regulation of cell population proliferation, in Endometrium (PMID 34831106)
- NFE2L2 protein inhibits the reaction [the compound results in increased negative regulation of cell population proliferation], in Precursor Cells, B-Lymphoid, Cell Line, Tumor (PMID 32023790)
- the compound results in increased negative regulation of cellular metabolic process, in Granulosa Cells, Cell Line, Tumor (PMID 34174261)
- [the compound affects the localization of NPM1 protein] which results in decreased negative regulation of centrosome duplication, in Prostate, Cell Line, Tumor, Centrosome (PMID 27998958)
- the compound results in increased negative regulation of cortisol secretion, in Adrenal Glands, Adrenal Cortex, Cell Line, Tumor (PMID 38966215)
- Acetylcysteine inhibits the reaction [[the compound results in increased negative regulation of estrogen biosynthetic process] which results in decreased abundance of Estradiol], in Placenta, Cell Line (PMID 37944787)
- [the compound results in increased negative regulation of estrogen biosynthetic process] which results in decreased abundance of Estradiol, in Placenta, Cell Line (PMID 37944787)
- the compound results in increased negative regulation of glutathione peroxidase activity, in Prostate, Cell Line (PMID 31875995)
- the compound results in increased negative regulation of histone deacetylase activity, in MCF-7 Cells (PMID 36534918)
- [Acetylcysteine results in increased susceptibility to the compound] which results in increased negative regulation of mitotic cell cycle, in Precursor Cells, B-Lymphoid, Cell Line, Tumor (PMID 32023790)
- the compound results in increased negative regulation of progesterone secretion, in Adrenal Glands, Adrenal Cortex, Cell Line, Tumor (PMID 38966215)
- the compound results in increased negative regulation of steroid hormone secretion, in Adrenal Glands, Adrenal Cortex, Cell Line, Tumor (PMID 38966215)
- the compound results in decreased neuron projection extension, in Neural Stem Cells (PMID 31812737)
- 1,2-Dihydroxybenzene-3,5-Disulfonic Acid Disodium Salt inhibits the reaction [[the compound affects nitric oxide metabolic process] which results in decreased abundance of Nitric Oxide], in Human Umbilical Vein Endothelial Cells (PMID 39793866)
- the compound affects nitric oxide metabolic process, in Human Umbilical Vein Endothelial Cells (PMID 39793866)
- [the compound affects nitric oxide metabolic process] which results in decreased abundance of Nitric Oxide, in Human Umbilical Vein Endothelial Cells (PMID 39793866)
- MitoTEMPO inhibits the reaction [[the compound affects nitric oxide metabolic process] which results in decreased abundance of Nitric Oxide], in Human Umbilical Vein Endothelial Cells (PMID 39793866)
- the compound results in increased positive regulation of apoptotic process, in PC-3 Cells (PMID 38134982)
- the compound results in increased positive regulation of cell death, in Endometrium (PMID 34831106)
- the compound results in increased positive regulation of cell death, in Precursor Cells, B-Lymphoid, Cell Line, Tumor (PMID 32023790)
- the compound inhibits the reaction [Lipopolysaccharides results in increased positive regulation of cell population proliferation], in Precursor Cells, B-Lymphoid, Cell Line, Tumor (PMID 32023790)
- the compound results in increased positive regulation of cell population proliferation, in Cell Line, Tumor (PMID 28591870, 39032682)
- the compound results in increased positive regulation of cell population proliferation, in Mammary Glands, Human, Cell Line, Tumor (PMID 32105160)
- the compound results in increased positive regulation of cell population proliferation, in Bone Marrow, Mesenchymal Stem Cells (PMID 36565802)
- the compound results in increased positive regulation of cell population proliferation, in Prostate, Cell Line, Tumor (PMID 38657712)
- the compound results in increased positive regulation of cell population proliferation, in Embryo, Mammalian, Placenta, Chorionic Villi, Cell Line, Transformed (PMID 34270681)
- DNMT1 protein promotes the reaction [the compound results in increased positive regulation of cell population proliferation], in MCF-7 Cells (PMID 32105160)
- DNMT3A protein promotes the reaction [the compound results in increased positive regulation of cell population proliferation], in MCF-7 Cells (PMID 32105160)
- ESR1 protein promotes the reaction [the compound results in increased positive regulation of cell population proliferation], in MCF-7 Cells (PMID 32105160)
- oxalylglycine promotes the reaction [the compound results in increased positive regulation of cell population proliferation], in MCF-7 Cells (PMID 32105160)
- Tamoxifen inhibits the reaction [the compound results in increased positive regulation of cell population proliferation], in Embryo, Mammalian, Placenta, Chorionic Villi, Cell Line, Transformed (PMID 34270681)
- U 0126 inhibits the reaction [the compound results in increased positive regulation of cell population proliferation], in Embryo, Mammalian, Placenta, Chorionic Villi, Cell Line, Transformed (PMID 34270681)
- 1,3-bis(4-hydroxyphenyl)-4-methyl-5-(4-(2-piperidinylethoxy)phenol)-1H-pyrazole inhibits the reaction [the compound results in increased positive regulation of centrosome duplication], in Prostate, Cell Line, Tumor (PMID 27998958)
- the compound results in increased positive regulation of centrosome duplication, in Prostate, Cell Line, Tumor (PMID 27998958)
- Fulvestrant inhibits the reaction [the compound results in increased positive regulation of centrosome duplication], in Prostate, Cell Line, Tumor (PMID 27998958)
- Tamoxifen inhibits the reaction [the compound results in increased positive regulation of centrosome duplication], in Prostate, Cell Line, Tumor (PMID 27998958)
- 4-(2-phenyl-5,7-bis(trifluoromethyl)pyrazolo(1,5-a)pyrimidin-3-yl)phenol inhibits the reaction [the compound results in increased positive regulation of estradiol secretion], in Ovary, Granulosa Cells, Cell Line, Transformed (PMID 37717640)
- 4-(6-bromo-1,3-benzodioxol-5-yl)-3a,4,5,9b-3H-cyclopenta(c)quinoline affects the reaction [the compound results in increased positive regulation of estradiol secretion], in Ovary, Granulosa Cells, Cell Line, Transformed (PMID 37717640)
- the compound results in increased positive regulation of estradiol secretion, in Ovary, Granulosa Cells, Cell Line, Transformed (PMID 37717640)
- the compound results in decreased positive regulation of glutathione peroxidase activity, in Erythrocytes (PMID 28259788)
- 1-Methyl-4-phenylpyridinium inhibits the reaction [the compound results in increased positive regulation of intracellular estrogen receptor signaling pathway], in Endometrium (PMID 34831106)
- [bisphenol AF co-treated with Dichloroethylenes analog co-treated with the compound co-treated with Methoxychlor] results in increased positive regulation of intracellular estrogen receptor signaling pathway, in Mammary Glands, Human, Cell Line, Tumor (PMID 27473340)
- [the compound co-treated with Methoxychlor] results in increased positive regulation of intracellular estrogen receptor signaling pathway, in Mammary Glands, Human, Cell Line, Tumor (PMID 27473340)
- the compound metabolite results in increased positive regulation of intracellular estrogen receptor signaling pathway, in MCF-7 Cells (PMID 25371027)
- the compound metabolite results in increased positive regulation of intracellular estrogen receptor signaling pathway (PMID 27213244)
- the compound results in increased positive regulation of intracellular estrogen receptor signaling pathway (PMID 27213244)
- the compound results in increased positive regulation of intracellular estrogen receptor signaling pathway, in MCF-7 Cells (PMID 25371027)
- the compound results in increased positive regulation of intracellular estrogen receptor signaling pathway, in Mammary Glands, Human, Cell Line, Tumor (PMID 27473340)
- the compound results in increased positive regulation of intracellular estrogen receptor signaling pathway, in Endometrium (PMID 34831106)
- Fulvestrant inhibits the reaction [the compound results in increased positive regulation of intracellular estrogen receptor signaling pathway], in Hep G2 Cells (PMID 31388671)
- Fulvestrant inhibits the reaction [the compound results in increased positive regulation of intracellular estrogen receptor signaling pathway], in Endometrium (PMID 34831106)
- the compound results in increased positive regulation of microtubule polymerization, in Prostate, Cell Line, Tumor (PMID 27998958)
- the compound inhibits the reaction [Lipopolysaccharides results in increased positive regulation of mitotic cell cycle], in Precursor Cells, B-Lymphoid, Cell Line, Tumor (PMID 32023790)
- the compound results in increased positive regulation of nitric oxide biosynthetic process, in Human Umbilical Vein Endothelial Cells (PMID 38369087)
- 4-(2-phenyl-5,7-bis(trifluoromethyl)pyrazolo(1,5-a)pyrimidin-3-yl)phenol inhibits the reaction [the compound results in increased positive regulation of progesterone secretion], in Ovary, Granulosa Cells, Cell Line, Transformed (PMID 37717640)
- 4-(6-bromo-1,3-benzodioxol-5-yl)-3a,4,5,9b-3H-cyclopenta(c)quinoline affects the reaction [the compound results in increased positive regulation of progesterone secretion], in Ovary, Granulosa Cells, Cell Line, Transformed (PMID 37717640)
- the compound results in increased positive regulation of progesterone secretion, in Ovary, Granulosa Cells, Cell Line, Transformed (PMID 37717640)
- IGF1R protein promotes the reaction [the compound results in increased positive regulation of progesterone secretion], in Ovary, Granulosa Cells, Cell Line, Transformed (PMID 37717640)
- Acetylcysteine inhibits the reaction [the compound results in increased positive regulation of reactive oxygen species biosynthetic process], in Placenta, Cell Line (PMID 37944787)
- Acetylcysteine inhibits the reaction [[the compound results in increased positive regulation of reactive oxygen species biosynthetic process] which results in increased abundance of Malondialdehyde], in Placenta, Cell Line (PMID 37944787)
- the compound results in increased positive regulation of reactive oxygen species biosynthetic process, in Erythrocytes (PMID 28259788)
- the compound results in increased positive regulation of reactive oxygen species biosynthetic process, in Precursor Cells, B-Lymphoid, Cell Line, Tumor (PMID 32023790)
- the compound results in increased positive regulation of reactive oxygen species biosynthetic process, in Placenta, Cell Line (PMID 37944787)
- the compound results in increased positive regulation of reactive oxygen species biosynthetic process, in Ovary, Epithelial Cells, Cell Line, Tumor (PMID 39059691)
- [the compound results in increased positive regulation of reactive oxygen species biosynthetic process] which results in increased abundance of Malondialdehyde, in Placenta, Cell Line (PMID 37944787)
- [the compound results in increased positive regulation of reactive oxygen species biosynthetic process] which results in increased abundance of Reactive Oxygen Species, in Precursor Cells, B-Lymphoid, Cell Line, Tumor (PMID 32023790)
- the compound results in increased positive regulation of steroid hormone secretion, in Ovary, Granulosa Cells, Cell Line, Transformed (PMID 37717640)
- the compound inhibits the reaction [Triiodothyronine results in increased positive regulation of thyroid hormone mediated signaling pathway], in Pituitary Gland, Cell Line, Tumor (PMID 29146198)
- the compound results in increased positive regulation of wound healing, in Cell Line, Tumor (PMID 39032682)
- the compound affects progesterone secretion, in Granulosa Cells, Cells, Cultured (PMID 37182577)
- [the compound affects progesterone secretion] which results in decreased secretion of Progesterone, in Granulosa Cells, Cells, Cultured (PMID 37182577)
- the compound results in decreased progesterone secretion, in Granulosa Cells (PMID 32155818)
- the compound results in increased protein oxidation, in Erythrocytes (PMID 29079494)
- the compound results in decreased reactive oxygen species biosynthetic process, in Bone Marrow, Mesenchymal Stem Cells (PMID 36565802)
- [Acetylcysteine results in increased reactive oxygen species metabolic process] inhibits the reaction [the compound results in increased abundance of Reactive Oxygen Species], in Precursor Cells, B-Lymphoid, Cell Line, Tumor (PMID 32023790)
- the compound affects reactive oxygen species metabolic process, in Neurons, Cell Line, Tumor (PMID 34748853, 38211720)
- the compound affects reactive oxygen species metabolic process, in Neurons, Cell Line, Tumor, Spheroids, Cellular (PMID 38211720)
- [the compound affects reactive oxygen species metabolic process] which results in decreased abundance of Reactive Oxygen Species, in Neurons, Cell Line, Tumor, Spheroids, Cellular (PMID 38211720)
- [the compound affects reactive oxygen species metabolic process] which results in increased abundance of Reactive Oxygen Species, in Neurons, Cell Line, Tumor (PMID 34748853, 38211720)
- the compound results in increased reactive oxygen species metabolic process, in Human Umbilical Vein Endothelial Cells (PMID 39793866)
- the compound results in increased reactive oxygen species metabolic process, in Human Umbilical Vein Endothelial Cells, Mitochondria (PMID 39793866)
- the compound results in increased reactive oxygen species metabolic process, in Breast, Cell Line, Tumor (PMID 39736419)
- [the compound results in increased reactive oxygen species metabolic process] which results in increased abundance of Reactive Oxygen Species, in Human Umbilical Vein Endothelial Cells (PMID 39793866)
- [the compound results in increased reactive oxygen species metabolic process] which results in increased abundance of Reactive Oxygen Species, in Human Umbilical Vein Endothelial Cells, Mitochondria (PMID 39793866)
- [the compound results in increased reactive oxygen species metabolic process] which results in increased abundance of Reactive Oxygen Species, in Breast, Cell Line, Tumor, Intracellular Space (PMID 39736419)
- MitoTEMPO inhibits the reaction [[the compound results in increased reactive oxygen species metabolic process] which results in increased abundance of Reactive Oxygen Species], in Human Umbilical Vein Endothelial Cells (PMID 39793866)
- the compound affects regulation of membrane depolarization during cardiac muscle cell action potential, in Induced Pluripotent Stem Cells, Myocytes, Cardiac (PMID 38310357)
- 6,7-dihydroxyflavone inhibits the reaction [the compound affects regulation of mitochondrial membrane potential], in Neurons, Cell Line, Tumor, Mitochondria (PMID 33749030)
- the compound affects regulation of mitochondrial membrane potential, in Neurons, Cell Line, Tumor, Mitochondria (PMID 33749030)
- the compound affects regulation of mitochondrial membrane potential, in Granulosa Cells, Cells, Cultured, Mitochondria (PMID 39929295)
- the compound affects regulation of mitochondrial membrane potential, in Human Umbilical Vein Endothelial Cells, Mitochondria (PMID 39793866)
- [the compound co-treated with perfluorooctane sulfonic acid] results in increased regulation of mitochondrial membrane potential, in Fetus, Membranes, Mesenchymal Stem Cells, Cells, Cultured, Mitochondria (PMID 37834465)
- [the compound co-treated with perfluorooctanoic acid] results in increased regulation of mitochondrial membrane potential, in Fetus, Membranes, Mesenchymal Stem Cells, Cells, Cultured, Mitochondria (PMID 37834465)
- the compound results in increased regulation of stem cell division, in Bone Marrow, Mesenchymal Stem Cells (PMID 36565802)
- the compound results in increased stem cell differentiation, in Bone Marrow, Mesenchymal Stem Cells (PMID 36565802)
- the compound affects steroid metabolic process, in Cell Line, Tumor (PMID 24563381)
- the compound results in decreased superoxide dismutase activity, in Ovary, Epithelial Cells, Cell Line, Tumor (PMID 39059691)
- the compound results in decreased superoxide dismutase activity, in Human Umbilical Vein Endothelial Cells (PMID 39793866)
- the compound affects testosterone biosynthetic process, in Testis (PMID 28482050)
- the compound affects testosterone biosynthetic process, in Adrenal Cortex, Cell Line, Tumor (PMID 33753083)
- [the compound affects testosterone biosynthetic process] which results in decreased abundance of Testosterone, in Adrenal Cortex, Cell Line, Tumor (PMID 33753083)
- the compound results in increased triglyceride biosynthetic process, in Hep G2 Cells (PMID 25111128)
- the compound inhibits the reaction [VEGFA protein results in increased tube formation], in Placenta, Trophoblasts, Cell Line (PMID 30352284)
- the compound results in decreased tube formation, in Placenta, Trophoblasts, Cell Line (PMID 30352284)
- the compound affects valine biosynthetic process, in Hep G2 Cells (PMID 31121516)
- the compound results in increased voltage-gated calcium channel activity, in Insulin-Secreting Cells, Cell Line, Tumor (PMID 35457000)
- 4-(5-benzo(1,3)dioxol-5-yl-4-pyridin-2-yl-1H-imidazol-2-yl)benzamide inhibits the reaction [the compound results in increased wound healing, spreading of cells], in A549 Cells (PMID 30292839)
- 4-(5-benzo(1,3)dioxol-5-yl-4-pyridin-2-yl-1H-imidazol-2-yl)benzamide inhibits the reaction [the compound results in increased wound healing, spreading of cells], in Lung, Cell Line, Tumor (PMID 30292839)
- the compound results in increased wound healing, spreading of cells, in A549 Cells (PMID 30292839)
- the compound results in increased wound healing, spreading of cells, in Lung, Cell Line, Tumor (PMID 30292839)
- the compound results in increased wound healing, spreading of cells, in MCF-7 Cells (PMID 31601247)
- the compound results in increased wound healing, spreading of cells, in Prostate, Cell Line, Tumor (PMID 35405288)
- the compound results in increased wound healing, spreading of cells, in Endometrium, Cell Line (PMID 37234927)
- Fulvestrant inhibits the reaction [the compound results in increased wound healing, spreading of cells], in MCF-7 Cells (PMID 31601247)
- TGFB1 protein affects the reaction [the compound results in increased wound healing, spreading of cells], in A549 Cells (PMID 30292839)
- [[NADP co-treated with Uridine Diphosphate Glucuronic Acid] results in increased xenobiotic glucuronidation] which results in increased glucuronidation of the compound, in Microsomes, Liver (PMID 27213244)

Compound: bisphenol S (MeSH C543008)
